Pre-replicative complex formation and transition to replication

Organism: Plasmodium falciparum 3D7
Source: Malaria Parasite Metabolic Pathways (MPMP)

Proteins in the map:
- Cdc6p: PF3D7_0503200 (cell division control protein 6, putative, CDC6)
- CDK binding protein: PF3D7_0605500 (cyclin dependent kinase binding protein, putative)
- CDPK4 (EC 2.7.11.1): PF3D7_0717500 (calcium-dependent protein kinase 4, CDPK4)
- Cdt1: PF3D7_1343300 (cdt1-like protein, putative)
- cyclin: PF3D7_0802400 (cyclin-like protein, putative)
- cyclin 1: PF3D7_1463700
- Cyclin-dependent kinase (EC 3.6.5.2): PF3D7_0923500 (cyclin-dependent kinases regulatory subunit, putative)
- Cyclins: PF3D7_0518400 (cyclin); PF3D7_1304700 (cyclin)
- GINS: PF3D7_0317400 (DNA replication complex gins protein, putative); PF3D7_1335500 (DNA replication complex gins protein, putative)
- Mcm2 (EC 3.6.4.12): PF3D7_1417800 (DNA replication licensing factor MCM2)
- Mcm3: PF3D7_0527000 (DNA replication licensing factor MCM3, putative)
- Mcm4 (EC 3.6.4.12): PF3D7_1211300 (DNA helicase MCM8, putative)
- Mcm4: PF3D7_1317100 (DNA replication licensing factor MCM4)
- Mcm5: PF3D7_1211700 (DNA replication licensing factor MCM5, putative)
- Mcm6: PF3D7_1355100 (DNA replication licensing factor MCM6)
- Mcm7: PF3D7_0705400 (DNA replication licensing factor MCM7)
- MCM9 (EC 3.6.4.12): PF3D7_0416300 (DNA helicase MCM9, putative)
- mediator of RNA polymerase ii transcription subunit 10, putative: PF3D7_0705300
- mini-chromosome maintenance complex-binding protein: PF3D7_1412100 (mini-chromosome maintenance complex-binding protein, putative)
- Noc3: PF3D7_1466800 (noc3 domain-containing protein, putative)
- ORC1: PF3D7_1203000 (origin recognition complex subunit 1)
- ORC3: PF3D7_1029900 (orc3 domain-containing protein, putative)
- ORC4: PF3D7_1334100 (conserved Plasmodium protein, unknown function)
- ORC5: PF3D7_0215800 (origin recognition complex subunit 5)

Category: Genetic Information Processing > Replication
